PABPC4: innate immunity interactions
Curated in InnateDB. Organism: Homo sapiens.

- BMI1 interacts with PABPC4 (physical association). coimmunoprecipitation, epithelial cell, prostate gland, PMID 24457600; affinity chromatography technology, PMID 24457600
- Complex of 13 interactors (physical association). anti tag coimmunoprecipitation, epithelial cell, embryonic kidney cell line, PMID 21903422
- Complex of 37 interactors (physical association). anti tag coimmunoprecipitation, epithelial cell, embryonic kidney cell line, PMID 21903422
- EZH2 interacts with PABPC4 (physical association). anti bait coimmunoprecipitation, epithelial cell, prostate gland, PMID 24457600; affinity chromatography technology, PMID 24457600
- PABPC4 interacts with ELAVL1 (physical association; PABPC4 rna). anti bait coimmunoprecipitation, epithelial cell, cervical cell line, PMID 19322201
- RNF2 interacts with PABPC4 (physical association). anti bait coimmunoprecipitation, epithelial cell, prostate gland, PMID 24457600; affinity chromatography technology, PMID 24457600
- SUZ12 interacts with PABPC4 (physical association). anti bait coimmunoprecipitation, epithelial cell, prostate gland, PMID 24457600; affinity chromatography technology, PMID 24457600
- ZC3H3 interacts with PABPC4 (physical association). anti bait coimmunoprecipitation, epithelial cell, embryonic kidney cell line, PMID 26186194